Insulin zinc, extended (USP)
KEGG drug D04549
Also called: Ultralente iletin (TN)

## Efficacy
  Antidiabetic, Insulin receptor agonist

## Targets
  INSR (CD220)

## Pathways of the targets
  Insulin signaling pathway (hsa04910)

## Interactions
  CYP induction: CYP1A2

## Class
  Metabolizing enzyme inducer
  DG01637  CYP1A2 inducer

## Classification
  Drug groups > Metabolizing enzyme inducer > DG01637  CYP1A2 inducer
  Target-based classification of drugs > Protein kinases > Receptor tyrosine kinases (RTK) > INSR family > INSR (CD220)
  Drug metabolizing enzymes and transporters [br08309.html] > Drug metabolizing enzymes

## Cross-references
  PubChem: 47206394
